MNXR103845: RE3239

Reaction: (13Z)-docosenoyl-CoA + H2O = (13Z)-docosenoate + H(+) + CoA
Mass and charge balanced.
Compounds:
- (13Z)-docosenoyl-CoA (MNXM1103851; chebi:74068), C43H72N7O17P3S, charge -4, SMILES CCCCCCCC/C=C\CCCCCCCCCCCC(=O)SCCNC(=O)CCNC(=O)[C@H](O)C(C)(C)COP(=O)([O-])OP(=O)([O-])OC[C@H]1O[C@@H](N2C=NC3=C2N=CN=C3N)[C@H](O)[C@@H]1OP(=O)([O-])[O-]
- H2O (WATER; mnx:WATER), H2O, charge 0, SMILES [H]O[H]
- (13Z)-docosenoate (MNXM11520; chebi:32393), C22H41O2, charge -1, SMILES CCCCCCCC/C=C\CCCCCCCCCCCC(=O)[O-]
- H(+) (MNXM1; mnx:PROTON), H, charge 1, SMILES [H+]
- CoA (MNXM727276; chebi:57287), C21H32N7O16P3S, charge -4, SMILES CC(C)(COP(=O)([O-])OP(=O)([O-])OC[C@H]1O[C@@H](N2C=NC3=C2N=CN=C3N)[C@H](O)[C@@H]1OP(=O)([O-])[O-])[C@@H](O)C(=O)NCCC(=O)NCCS
EC numbers: 3.1.2.-

The same reaction in each source database:
- BiGG RE3239C (RE3239): Coenzyme A + H+ + 13Z)-13-docosenoic acid = H2O H2O + Cis-13-docosenoyl-CoA
- KEGG R08187: Docosenoyl-CoA + H2O <=> CoA + Erucic acid
- ModelSEED rxn11722 (R08187): H2O + Docosenoyl-CoA = CoA + H+ + Erucic acid
- VMH RE3239C: Water + cis-13-docosenoyl-CoA => h + Coenzyme A + docosenoic acid (C22:1)
